Ganglioside GQ1c(d20:0)

SwissLipids class SLM:000758581.
Synonyms: N-acetyl-alpha-neuraminosyl-(2->3)-beta-D-galactosyl-(1->3)-N-acetyl-beta-D-galactosaminyl-(1->4)-[N-acetyl-alpha-neuraminosyl-(2->8)-N-acetyl-alpha-neuraminosyl-(2->8)-N-acetyl-alpha-neuraminosyl-(2->3)]-beta-D-galactosyl-(1->4)-beta-D-glucosyl-(1<->1')-ceramide(d20:0)(4-)
Parent class: Ganglioside GQ1c
Formula: C91H149N6O55R
SMILES: [C@@]1(O[C@]([C@@H]([C@H](C1)O)NC(C)=O)([C@@H]([C@H](O[C@]2(O[C@]([C@@H]([C@H](C2)O)NC(C)=O)([C@@H]([C@@H](CO)O[C@]3(O[C@]([C@@H]([C@H](C3)O)NC(C)=O)([C@@H]([C@@H](CO)O)O)[H])C(=O)[O-])O)[H])C(=O)[O-])CO)O)[H])(C([O-])=O)O[C@H]4[C@H]([C@H](O[C@H]([C@@H]4O)O[C@@H]5[C@H](O[C@@H](OC[C@@H]([C@@H](CCCCCCCCCCCCCCCCC)O)NC(=O)*)[C@@H]([C@H]5O)O)CO)CO)O[C@H]6[C@@H]([C@H]([C@@H](O)[C@H](O6)CO)O[C@H]7[C@@H]([C@@H](O[C@]8(O[C@]([C@@H]([C@H](C8)O)NC(C)=O)([C@@H]([C@H](O)CO)O)[H])C([O-])=O)[C@H]([C@H](O7)CO)O)O)NC(C)=O
ChEBI: CHEBI:141718
Lipid structures in the class: 85